# LldR - Oceanospirillales/Alteromonadales

Organism: Oceanospirillales/Alteromonadales
Source: RegPrecise 3
Regulator type: Transcription factor
Regulation mode: repressor
Genomes: Marinobacter aqueolei (5 genes); Marinobacter sp. ELB17 (3 genes); Chromohalobacter salexigens DSM 3043 (8 genes); Marinomonas sp. MWYL1 (2 genes)
Most common sites: AATTGGTATTACCAATT, TATTGGTAAGACCAATT, AATTGGTAATACCAATT, TATTGGTATTACCAATT, AATTGGTCTTACCAATA, AATTGGTCTTACCAAAG

Regulated gene orthologs, most conserved first:
- lldR (Lactate-responsive regulator LldR, GntR family): 4 of 4 genomes (Maqu_0362, MELB17_00875, Csal_0403, Mmwyl1_0071)
- dld (D-lactate dehydrogenase): 3 of 4 genomes (MELB17_00885, Csal_0405, Mmwyl1_0072)
- lldP (L-lactate permease): 2 of 4 genomes (Maqu_0363, Csal_2686)
- lldD (L-lactate dehydrogenase (EC 1.1.2.3)): 2 of 4 genomes (MELB17_00880, Csal_0404)
- lldE (L-lactate dehydrogenase, Fe-S oxidoreductase subunit LldE): 1 of 4 genomes (Maqu_0364)
- lldF (L-lactate dehydrogenase, iron-sulfur cluster-binding subunit LldF): 1 of 4 genomes (Maqu_0365)
- lldG (L-lactate dehydrogenase, subunit LldG): 1 of 4 genomes (Maqu_0366)
- glcD (Glycolate dehydrogenase (EC 1.1.99.14), subunit GlcD): 1 of 4 genomes (Csal_2687)
- glcE (Glycolate dehydrogenase (EC 1.1.99.14), FAD-binding subunit GlcE): 1 of 4 genomes (Csal_2688)
- glcF (Glycolate dehydrogenase (EC 1.1.99.14), iron-sulfur subunit GlcF): 1 of 4 genomes (Csal_2689)
- glcG (Hypothetical protein GlcG in glycolate utilization operon): 1 of 4 genomes (Csal_2690)

Biological process: Lactate utilization
Effector: L-lactate
Regulator family: GntR/Others
